Trinitrotoluene
Rattus norvegicus, Comparative Toxicogenomics Database, MeSH D014303

Trinitrotoluene affects the expression of mRNA:
- Aaas, Abcc3, Abcd2, Acaa1a, Acaa2, Acad9, Acads, Aifm1, Aip, Ak3, Akr1a1, Akr1b7, Akr1b15, Akr7a2, Akr7a3, Aldh1a1, Aldh1l1, Aldh3b1, Angpt2, Apex1, Aqp5, Arf1, Asb2, Atad1, Atp5if1, Atp6v0e2, Atp6v1g1, Batf3, Bhlha15, Bspry, C6, Ca5a, Cab39l, Calm1, Calr3, Ccl2, Ccnc, Ccnd1, Cct6a, Cd2bp2, Cdc34, Cdc42ep5, Chchd6, Chd1l, Chrm3, Cilk1, Clec10a, Cndp2, Commd9, Comtd1, Cope, Cops7a, Copz2, Coq6, Creld1, Creld2, Cryl1, Cs, Cstf3, Cxcl10, Cxcl9, Cyp3a18, Cyp7a1, Dap, Dapp1, Dars2, Dctpp1, Ddx31, Decr1, Dhodh, Dlst, Dnd1, Drap1, Dxo, Dync2i2, Eci1, Eef1g, Egr1, Eif4ebp1, Eif5a, Eipr1, Ephx1, Erp29, Etfdh, Fabp2, Fars2, Fcgrt, Fkbp11, Fkbp8, Ftcd, Fxn, Fxyd6, Gabarap, Gale, Gapdh, Gck, Gdpd1, Gipc2, Git2, Gmppb, Gpat4, Gps1, Gpx4, Gsr, Gss, Gstm1, Gstm2, Gstm4, Gstp1, Gstt1, Gtf3a, Gtpbp8, H2ax, Hadha, Hao2, Hdhd5, Hemk1, Hgh1, Hint2, Hmbs, Hsd11b2, Hsp90b1, Hspa5, Hspa8, Hspd1, Htatip2, Iars2, Idh3g, Ihh, Il17b, Il17rb, Inpp5e, Insig2, Irs3, Isg20, Kbtbd3, Kiss1, Klrg1, Kyat1, Lama3, Lasp1, Lcn2, Leng1, Lmna, Lrrc59, Lsm4, Manf, Map2k2, Mars2, Mecr (PMID 21346803)
- Mefv, Mgst2, Mif, Mlycd, Mmaa, Mrpl1, Mrpl12, Mrpl14, Mrpl24, Mrpl27, Mrpl37, Mrpl38, Mrpl41, Mrpl46, Mrps27, Mrps28, Mrrf, Mvd, Naprt, Ndufb5, Negr1, Nenf, Neu2, Nipsnap1, Nnmt, Nhp2, Nos3, Nqo1, Nrg1, Nrg2, Nt5dc2, Nubp1, Nudt6, Oasl2, Oat, Odc1, Orm1, Osbp, P2ry6, Panx2, Papss1, Pbx2, Pck2, Pdlim2, Pgrmc1, Phb1, Phf5a, Pir, Pla2g7, Plac9, Pmpcb, Pofut1, Ppa2, Prdx6, Prkar1a, Proz, Prrg2, Psma6, Psmb4, Psmb5, Psmd5, Ptov1, Rasl10b, Rbm3, Rbm5, Rcan2, Reln, Rgs11, Rhbg, Rnaseh2a, Rpl10a, Rpl28, Rpl29, Rpl6, Rpn1, Rps13, Rps15a, Rps19, Rps2, Rps5, Rpsa, Rsad2, RT1-Bb, RT1-Da, RT1-S3, Samm50, Scd, Scd2, Scnn1a, Selenbp1, Sgk2, Sgsm3, Shmt2, Slamf9, Slc12a5, Slc22a18, Slc25a20, Slc35b1, Slc39a11, Slco1a4, Slfn3, Smpdl3b, Snf8, Snrpa, Sord, Spg7, Srm, Ssna1, Ssu72, Styxl1, Sult1a1, Sult1b1, Surf4, Syngr1, Tarbp2, Tbcb, Tcea3, Tex261, Thoc3, Thop1, Timm13, Timm17b, Tk1, Tm4sf4, Tmed3, Tmed9, Tmem106b, Tmem147, Tmem37, Tmem97, Tnfrsf14, Tnfsf10, Tomm40, Trappc1, Tspo, Tsx, Tuba4a, Tubb3, Tubb5, Tubb6, Txnrd2, Uba5, Ubac2, Ube2o, Ufd1, Ugt1a1, Ugt1a2, UGT1A6, Upb1, Usp14 (PMID 21346803)
- Vegfb, Wars1, Wdr24, Wfdc3, Wnk1, Zdhhc4, Zfyve21, Zfp709, Znhit1 (PMID 21346803)

Trinitrotoluene results in decreased activity of protein:
- Nos1 (PMID 15223068)

Trinitrotoluene results in increased expression of mRNA:
- Nos1 (PMID 15223068)

Interactions in context:
- Calcium Chloride promotes the reaction [NOS1 protein results in increased reduction of Trinitrotoluene] (PMID 15223068)
- NOS1 protein results in increased reduction of Trinitrotoluene (PMID 15223068)
- [NOS1 protein results in increased reduction of Trinitrotoluene] which results in decreased chemical synthesis of Nitric Oxide (PMID 15223068)
- [NOS1 protein results in increased susceptibility to Trinitrotoluene] which results in increased abundance of Hydrogen Peroxide (PMID 15223068)

Effects on cell and tissue processes:
- Trinitrotoluene results in increased cell death, in Liver, Cell Line, Tumor (PMID 27322098)
- Trinitrotoluene results in increased peroxisome fission, in Liver, Cell Line, Tumor (PMID 27322098)
- Trinitrotoluene results in increased reactive oxygen species biosynthetic process, in Liver, Cell Line, Tumor (PMID 27322098)
- [[Oxygen deficiency co-treated with Blood Glucose deficiency] affects trinitrotoluene metabolic process] which results in increased abundance of Trinitrotoluene, in Serum (PMID 26464617)
- Resveratrol inhibits the reaction [[[Oxygen deficiency co-treated with Blood Glucose deficiency] affects trinitrotoluene metabolic process] which results in increased abundance of Trinitrotoluene], in Serum (PMID 26464617)
